Automatic matches of the figure's words to Homo sapiens gene names (unchecked): NODAL, CRIPTO, SRC, SMAD2, SMAD3

Caption: (A) The cell surface Cripto/GRP78 complex interaction required for Cripto regulation of the Smad2/3 pathway both as a Nodal co-receptor and antagonist of activin and TGF-β signaling. Soluble Cripto also binds cell surface GRP78 to cause activation of PI3K and MAPK signaling via activation of Src. The effects of Cripto/GRP78 signaling on Src/MAPK/PI3K and Smad2/3 pathways are likely to function synergistically to promote stemness, plasticity and tumorigenesis. (B) The N-20 antibody blocks Cripto binding to cell surface GRP78 and inhibits Cripto-dependent signaling via MAPK, PI3K and Smad2/3 pathways. By blocking Cripto, this GRP78 antibody blocks Src/MAPK/PI3K pathway activation and enhances activin and TGF-β signaling thereby promoting cytostasis and tumor suppression.
Paper: Cripto/GRP78 modulation of the TGF-β pathway in development and oncogenesis. Peter C. Gray, et al. FEBS Lett. ;586(14):1836-1845. PMC3723343, F3
Pathway figure: Cripto/GRP78 modulation of the TGFB pathway in development and oncogenesis
